Organism: Methanothrix thermoacetophila (strain DSM 6194 / JCM 14653 / NBRC 101360 / PT) (Methanosaeta thermophila)

Sub-pathway: (R)-mevalonate from acetyl-CoA
Step 2 of 3: Hydroxymethylglutaryl-CoA synthase, gene Mthe_1390, UniProt A0B8Z1, EC 2.3.3.10
  acetoacetyl-CoA + acetyl-CoA + H2O => (3S)-3-hydroxy-3-methylglutaryl-CoA + CoA + H(+) [RHEA:10188]
  Function: Catalyzes the condensation of acetyl-CoA with acetoacetyl-CoA to form 3-hydroxy-3-methylglutaryl-CoA (HMG-CoA). Functions in the mevalonate (MVA) pathway leading to isopentenyl diphosphate (IPP), a key precursor for the biosynthesis of isoprenoid compounds that are building blocks of archaeal membrane lipids.
  Evidence for the pathway: by sequence model

Pathway: (R)-mevalonate biosynthesis (metabolic intermediate biosynthesis) in Methanothrix thermoacetophila (strain DSM 6194 / JCM 14653 / NBRC 101360 / PT) (Methanosaeta thermophila).
